Kdsr (MGI:MGI:1918000)
Organism: Mus musculus
Type: Gene Ontology causal activity model

Annotated activities:
- Kdsr has 3-dehydrosphinganine reductase activity [sequence orthology: PMID 15364918]
- Kdsr acts causally upstream of or within sphingolipid biosynthetic process [genetic interaction, sequence orthology: PMID 15328338, PMID 15364918]
Other statements:
- Kdsr (located in endoplasmic reticulum) [sequence orthology: PMID 15364918]